Type: protein
Organism: Homo sapiens

Targets:
1. [this protein] up-regulates the quantity of 18-hydroxycorticosterone (small molecule) by chemical modification. PMID 33117906
2. [this protein] up-regulates the quantity of aldosterone (small molecule) by chemical modification. PMID 33117906
3. [this protein] up-regulates the quantity of corticosterone (small molecule) by chemical modification. PMID 33117906
4. [this protein] up-regulates the quantity of cortisol (small molecule) by chemical modification. PMID 9814482
5. [this protein] down-regulates the quantity of 11-deoxycorticosterone (small molecule) by chemical modification. PMID 33117906
6. [this protein] down-regulates the quantity of 11-deoxycortisol (small molecule) by chemical modification. PMID 9814482

Regulator: CYP11B2
Identifier: P19099
Protein name: Cytochrome P450 11B2, mitochondrial